Organism: Mus musculus
Source: miRTarBase
Content: experimentally tested microRNA to target interactions; genes are those of the organism named

Weak evidence from HITS-CLIP, PMID 19536157 (1):
- Mrap2 (melanocortin 2 receptor accessory protein 2)

Weak evidence from HITS-CLIP, PMID 21258322 (9):
- Ctsb (cathepsin B)
- Dhdh (dihydrodiol dehydrogenase)
- Maoa (monoamine oxidase A)
- Mylk4 (myosin light chain kinase family, member 4)
- T2 (brachyury 2)
- Trim65 (tripartite motif-containing 65)
- Tyw3 (tRNA-yW synthesizing protein 3 homolog (S. cerevisiae))
- Ubac1 (ubiquitin associated domain containing 1)
- Zfp994 (zinc finger protein 994)

Weak evidence from HITS-CLIP, PMID 23142080 (7):
- Cpne1 (copine I)
- Cpm (carboxypeptidase M)
- Ppp1cb (protein phosphatase 1 catalytic subunit beta)
- A830018L16Rik (RIKEN cDNA A830018L16 gene)
- Piezo2 (piezo-type mechanosensitive ion channel component 2)
- Tbc1d5 (TBC1 domain family, member 5)
- S1pr3 (sphingosine-1-phosphate receptor 3)

Weak evidence from HITS-CLIP, PMID 23597149 (8):
Asb7 Cdh12 Gria3 Iffo2 Rnasel Sox1 Stxbp4 Zdhhc3

Weak evidence from HITS-CLIP, PMID 25083871 (3):
Fndc1 Ifi44 Zfp74

microRNA: mmu-miR-574-5p
